MNXR169794: reaction in the MetaNetX namespace

Reaction: 9-hydroxy-octadecanoate + (9Z)-hexadecenoate + H(+) = 9-(9Z-hexadecenoyloxy)-octadecanoate + H2O
Mass and charge balanced.

The same reaction in each source database:
- Rhea 52068: 9-(9Z-hexadecenoyloxy)-octadecanoate + H2O = (9Z)-hexadecenoate + 9-hydroxy-octadecanoate + H(+)
